Scheme of flavonoid biosynthetic pathways in grapevine
Transport and accumulation of flavonoids in grapevine (Vitis vinifera L.). Enrico Braidot, et al. Plant Signal Behav. 2008 Sep;3(9):626-632. PMC2634543, F1

Scheme of flavonoid biosynthetic pathways in grapevine. Anthocyanins are synthesized by a multienzyme complex loosely associated to the endoplasmic reticulum (CHS, chalcone synthase; CHI, chalcone isomerase; F3H, flavanone 3-hydroxylase; F3′H, flavonoid 3′-hydroxylase; F3′5′H, flavonoid 3′5′-hydroxylase; DFR, dihydroflavonol reductase; LDOX, leucoanthocyanidin oxidase; UFGT, UDP-glucose:flavonoid 3-O-glucosyl transferase; MT, methyltransferase). Flavonol and proanthocyanidin syntheses branch off from the anthocyanin pathway (FLS, flavonol synthase; LAR, leucoanthocyanidin reductase; ANR, anthocyanidin reductase).
